tyrosyl-valyl-alanyl-aspartal
organism not stated, Comparative Toxicogenomics Database, MeSH C118632

Tyrosyl-valyl-alanyl-aspartal results in decreased activity of protein:
- CASP1 (PMID 9680369)
